Regulator: 1-phosphatidyl-1D-myo-inositol 3-phosphate(3-)
Type: small molecule
Organism: Homo sapiens
Identifier: CHEBI:58088

Targets:
- 1-phosphatidyl-1D-myo-inositol 3-phosphate(3-) (small molecule) up-regulates the quantity of 1-phosphatidyl-1D-myo-inositol(1-) (small molecule) as its precursor. PMID 18429927